Network: DDOST deficiency in N-glycan precursor biosynthesis
KEGG network element N00656, Homo sapiens
Type: Variant

Definition:
G00007+Glc-P-Dol -- ALG6 >> ALG8 >> ALG10 >> DDOST*

Steps:
1) G00007+Glc-P-Dol ((GlcNAc)2 (Man)9 (PP-Dol)1+Dolichyl beta-D-glucosyl phosphate) is processed by ALG6, then ALG8, then ALG10 (ALG10, ALG10B).
2) The mutant DDOST* fails to act on the product of ALG10.

Variants:
- 1650v1  DDOST deficiency

Metabolites:
- G00007
- Dolichyl beta-D-glucosyl phosphate (C01246)

Genes:
- ALG6; ALG6, alpha-1,3-glucosyltransferase (GeneID 29929)
- ALG8; ALG8, alpha-1,3-glucosyltransferase (GeneID 79053)
- ALG10; ALG10, alpha-1,2-glucosyltransferase (GeneID 84920)
- ALG10B; ALG10B, alpha-1,2-glucosyltransferase (GeneID 144245)
- DDOST; dolichyl-diphosphooligosaccharide--protein glycosyltransferase non-catalytic subunit (GeneID 1650)

Network maps:
- N-Glycan biosynthesis (nt06015)

Pathways:
- N-Glycan biosynthesis (hsa00510)

Diseases:
- Congenital disorders of glycosylation type I (H00118)

References:
- Jones MA et al. DDOST mutations identified by whole-exome sequencing are implicated in congenital disorders of glycosylation. Am J Hum Genet 90:363-8 (2012) doi:10.1016/j.ajhg.2011.12.024
